Automatic matches of the figure's words to Homo sapiens gene names (unchecked): PDK1, RICTOR, MTOR, PTEN, PDK2, IRS1

Caption: The insulin signaling pathway. PTP1B, protein-tyrosine phosphatase 1B; IRS, insulin receptor substrate; ROCK, Rho-kinase; PIP, phosphatidylinositol phosphate; PTEN, phosphatase and tension homologue deleted on chromosome 10; PH domain, pleckstrin homology domain; PDK, phosphoinositide-dependent protein kinase; GβL, G-protein beta subunit like; mTOR, mammalian target of rapamycin; AS160, 160 kDa Akt substrate; PKCλ/ζ, protein kinase C λ and ζ; Glut4, glucose transporter 4.
Paper: Molecular Mechanism of Insulin Resistance in Obesity and Type 2 Diabetes. Kangduk Choi, et al. Korean J Intern Med. 2010 Jun;25(2):119-129. PMC2880683, Figure 1
Pathway figure: Insulin signaling pathway
